Left side:
- urate [7,9-dihydro-1H-purine-2,6,8(3H)-trione]: CHEBI:17775; formula C5H4N4O3, charge 0; SMILES O=c1[nH]c(=O)c2[nH]c(=O)[nH]c2[nH]1
- NADPH [NADPH(4−)]: CHEBI:57783; formula C21H26N7O17P3, charge -4; SMILES NC(=O)C1=CN([C@@H]2O[C@H](COP(=O)([O-])OP(=O)([O-])OC[C@H]3O[C@@H](n4cnc5c(N)ncnc54)[C@H](OP(=O)([O-])[O-])[C@@H]3O)[C@@H](O)[C@H]2O)C=CC1
- O2 [dioxygen]: CHEBI:15379; formula O2, charge 0; SMILES O=O
- H(+) [hydron]: CHEBI:15378; formula H, charge 1; SMILES [H+]
Right side:
- 5-hydroxyisourate [5-hydroxyisouric acid]: CHEBI:18072; formula C5H4N4O4, charge 0; SMILES O=C1N=C2NC(=O)NC2(O)C(=O)N1
- NADP(+) [NADP(3−)]: CHEBI:58349; formula C21H25N7O17P3, charge -3; SMILES NC(=O)c1ccc[n+]([C@@H]2O[C@H](COP(=O)([O-])OP(=O)([O-])OC[C@H]3O[C@@H](n4cnc5c(N)ncnc54)[C@H](OP(=O)([O-])[O-])[C@@H]3O)[C@@H](O)[C@H]2O)c1
- H2O [water]: CHEBI:15377; formula H2O, charge 0; SMILES O
Reaction SMILES (left to right): O=C1NC(=O)C2=C(N1)NC(=O)N2.NC(=O)C1=CN([C@@H]2O[C@H](COP(=O)([O-])OP(=O)([O-])OC[C@H]3O[C@@H](N4C=NC5=C4N=CN=C5N)[C@H](OP(=O)([O-])[O-])[C@@H]3O)[C@@H](O)[C@H]2O)C=CC1.O=O.[H+]>>O=C1/N=C2/NC(=O)NC2(O)C(=O)N1.NC(=O)C1=CC=C[N+]([C@@H]2O[C@H](COP(=O)([O-])OP(=O)([O-])OC[C@H]3O[C@@H](N4C=NC5=C4N=CN=C5N)[C@H](OP(=O)([O-])[O-])[C@@H]3O)[C@@H](O)[C@H]2O)=C1.[H]O[H]
Status: approved, chemically balanced.

Enzymes curated in Swiss-Prot (1 proteins, 1 organisms):
- Xanthomonas campestris pv. campestris (strain ATCC 33913 / DSM 3586 / NCPPB 528 / LMG 568 / P 25): hpyO, FAD-dependent urate hydroxylase (Q8PDQ6; experimental; PMID:23760935)

Literature: PMID:23760935

These participants make up RHEA:51532: urate + NADPH + O2 + H(+) = 5-hydroxyisourate + NADP(+) + H2O
